A KEGG ortholog group

## Pathways
- Mitophagy - animal (map04137)
- Endocytosis (map04144)
- Cushing syndrome (map04934)

## Diseases
- Pituitary adenomas (H01102)
- Cushing syndrome (H01431)

## Functional classification
- KEGG Orthology (KO) > Brite Hierarchies > Protein families: metabolism > Peptidases and inhibitors
- KEGG Orthology (KO) > Brite Hierarchies > Protein families: genetic information processing > Membrane trafficking
- KEGG Orthology (KO) > Brite Hierarchies > Protein families: genetic information processing > Ubiquitin system
- Enzymes > 3. Hydrolases > 3.4  Acting on peptide bonds (peptidases) > 3.4.19  Omega peptidases > 3.4.19.12  ubiquitinyl hydrolase 1
- Peptidases and inhibitors > Cysteine peptidases > Family C19: ubiquitin-specific protease family
- Membrane trafficking > Endosome - Lysosome transport > Others > Others
- Ubiquitin system > Deubiquitinating enzyme (DUB) > Ubiquitin-specific proteases (UBPs) > UBP/USP

The ortholog described above: ubiquitin carboxyl-terminal hydrolase 8
KEGG ortholog K11839
Symbol: USP8, UBP5
EC: 3.4.19.12

## Genes in model organisms
- Homo sapiens (human): USP8
- Mus musculus (house mouse): Usp8
- Drosophila melanogaster (fruit fly): Usp8
- Caenorhabditis elegans (nematode): usp-50
- Saccharomyces cerevisiae (budding yeast): DOA4, UBP5
- Rattus norvegicus (rat): Usp8
- Danio rerio (zebrafish): usp8
- Schizosaccharomyces pombe (fission yeast): ubp4

## Cross-references
- GO: 0004843

## References
- Row PE et al. The MIT domain of UBPY constitutes a CHMP binding and endosomal localization signal required for efficient epidermal growth factor receptor degradation. J Biol Chem 282:30929-37 (2007) doi:10.1074/jbc.M704009200
